Kinetic measurements of one enzymatic reaction
Mycobacterium tuberculosis: acetyl-CoA C-acyltransferase (EC 2.3.1.16), fadA5 (I6XHI4). Source: FadA5 a thiolase from Mycobacterium tuberculosis: a steroid-binding pocket reveals the potential for drug development against tuberculosis (PMID 25482540).
  forward direction; cofactor Mg2+

Reaction: Coenzyme A + 3,22-Dioxo-chol-4-ene-24-oyl-CoA <-> Acetyl-CoA + 3-Oxo-pregn-4-ene-20-carboxyl-CoA (SABIO-RK)